Relations of Homo sapiens MIR585 in Comparative Toxicogenomics Database, through Pathway Commons

MIR585 is affected by arsenite(3-) [PMID 22728250]; benzo[a]pyrene [PMID 27901495].